EC 5.3.1.1: triose-phosphate isomerase (BRENDA) (part 9 of 10)
Reaction: D-glyceraldehyde 3-phosphate = glycerone phosphate

Protein in Trypanosoma sp.: studied in [Kessler 1992, Noble 1993, Kishan 1994, Thanki 1997]
Reaction and mechanism in Trypanosoma sp.: D-Glyceraldehyde 3-phosphate = glycerone phosphate (mechanism) [Noble 1993]
Substrates and products in Trypanosoma sp.: D-Glyceraldehyde 3-phosphate -> Glycerone phosphate [Kessler 1992, Noble 1993, Kishan 1994, Thanki 1997]
Inhibitors (-) in Trypanosoma sp.: cyclo(Gly-Pro-Phe-Val-Phe-PSI[CS-NH]Phe) [Kessler 1992]
Variants in Trypanosoma sp.: construction of a monomeric enzyme form with loop-1 one residue shorter than monoTIM, which is constructed by replacing 15 residues of the major interface loop by another 8-residue fragment. The catalytic activity and stability of the new seven-residue Loop-1 enzyme variant is similar with that of monoTIM [Thanki 1997]
Crystal structure in Trypanosoma sp.: resolution of 2.1 A in a new crystal form grown at pH 8.8 from PEG6000 [Noble 1993]; comparison of the structures and the crystal contacts of trypanosomal triosephosphate isomerase in four different crystal forms [Kishan 1994]; genetically engineered enzyme variant, at 2.6 A resolution [Thanki 1997]
Purification in Trypanosoma sp.: genetically engineered enzyme variant [Thanki 1997]

Protein in Schistosoma japonicum: studied in [Hooker 1996, Sun 1999]
Natural substrates and products in Schistosoma japonicum: D-Glyceraldehyde 3-phosphate -> Glycerone phosphate (key reaction in glycolysis) [Sun 1999]
Substrates and products in Schistosoma japonicum: D-Glyceraldehyde 3-phosphate -> Glycerone phosphate [Hooker 1996]
KM in Schistosoma japonicum: 0.4067 mM for D-glyceraldehyde 3-phosphate (recombinant enzyme) [Sun 1999]
Localisation in Schistosoma japonicum: soluble (expression of the soluble recombinant enzyme in Escherichia coli) [Sun 1999]
Subunits in Schistosoma japonicum: dimer (2 * 28000, SDS-PAGE) [Sun 1999]
Molecular weight in Schistosoma japonicum: 28000 Da (2 * 28000, SDS-PAGE) [Sun 1999]
Cloning in Schistosoma japonicum: expression in Escherichia coli [Sun 1999]
Application in Schistosoma japonicum: medicine (triosephosphate isomerase is a promising antischistosome vaccine antigen) [Sun 1999]

Protein in Bartonella henselae: tpiA (Q8L1Z5) [Wierenga 2010]
Substrates and products in Bartonella henselae: D-glyceraldehyde 3-phosphate <=> dihydroxyacetone phosphate [Wierenga 2010]
Inhibitors (-) in Bartonella henselae: bromohydroxyacetone phosphate (suicide inhibitor) [Wierenga 2010]; DL-glycidol phosphate (suicide inhibitor) [Wierenga 2010]
Localisation in Bartonella henselae: cytosol [Wierenga 2010]
Subunits in Bartonella henselae: dimer (X-ray crystallography, only the TIM dimer is fully active) [Wierenga 2010]
pH optimum in Bartonella henselae: 8 (optimum is near pH 8.0) [Wierenga 2010]
Names used in Bartonella henselae: TIM [Wierenga 2010]; Triosephosphate isomerase [Wierenga 2010]

Protein in Caenorhabditis elegans: tpi-1 (Q10657) [Wierenga 2010]
Substrates and products in Caenorhabditis elegans: D-glyceraldehyde 3-phosphate <=> dihydroxyacetone phosphate [Wierenga 2010]
Inhibitors (-) in Caenorhabditis elegans: bromohydroxyacetone phosphate (suicide inhibitor) [Wierenga 2010]; DL-glycidol phosphate (suicide inhibitor) [Wierenga 2010]
Localisation in Caenorhabditis elegans: cytosol [Wierenga 2010]
Subunits in Caenorhabditis elegans: dimer (X-ray crystallography, only the TIM dimer is fully active) [Wierenga 2010]
pH optimum in Caenorhabditis elegans: 8 (optimum is near pH 8.0) [Wierenga 2010]
Names used in Caenorhabditis elegans: TIM [Wierenga 2010]; Triosephosphate isomerase [Wierenga 2010]

Protein in Methanothermus fervidus: studied in [Kohlhoff 1996]
Substrates and products in Methanothermus fervidus: glycerone phosphate -> D-glyceraldehyde 3-phosphate [Kohlhoff 1996]
Subunits in Methanothermus fervidus: homotetramer (4 * 27800, SDS-PAGE) [Kohlhoff 1996]
Molecular weight in Methanothermus fervidus: 27800 Da (4 * 27800, SDS-PAGE) [Kohlhoff 1996]; 100000 Da (gel filtration, sucrose density ultracentrifugation) [Kohlhoff 1996]
pH optimum in Methanothermus fervidus: 7.4 (assay at) [Kohlhoff 1996]
Temperature optimum in Methanothermus fervidus: 70 °C (assay at) [Kohlhoff 1996]
Names used in Methanothermus fervidus: TIM [Kohlhoff 1996]; Triosephosphate isomerase [Kohlhoff 1996]

Protein in Pteris vittata: cTPI (Q0H294) [Rathinasabapathi 2006]
Natural substrates and products in Pteris vittata: enzyme is involved in arsenate reduction [Rathinasabapathi 2006]
Substrates and products in Pteris vittata: D-glyceraldehyde 3-phosphate -> dihydroxyacetone phosphate [Rathinasabapathi 2006]
KM in Pteris vittata: 0.3 mM for D-glyceraldehyde 3-phosphate (pH 8.0, 25°C) [Rathinasabapathi 2006]
Variants in Pteris vittata: expression of enzyme confers arsenic tolerance to Escherichia coli XL1 Blue and DF502 [Rathinasabapathi 2006]
Subunits in Pteris vittata: x * 43000, SDS-PAGE [Rathinasabapathi 2006]
Molecular weight in Pteris vittata: 43000 Da (x * 43000, SDS-PAGE) [Rathinasabapathi 2006]
Cloning in Pteris vittata: clone identified in screen for arsenate resistance [Rathinasabapathi 2006]

Protein in Mus musculus: studied in [Park 2010]
Natural substrates and products in Mus musculus: D-Glyceraldehyde 3-phosphate -> Glycerone phosphate [Park 2010]
Substrates and products in Mus musculus: Tau, main component of the aberrant paired helical filaments found in Alzheimer's disease, interacts with the enzyme and protects TPI against oxidative damage, overview. Interaction between Tau and triose phosphate isomerase occurs in a normal, nondisease state as well as in a neurodegeneration state [Park 2010]
Inhibitors (-) in Mus musculus: recombinant expression of Tau in CHO-K1 cells leads to increased protection of TPI against oxidative damage, but also to decreased enzyme activity, with unaltered TPI expression levels [Park 2010]
Source tissue in Mus musculus: brain [Park 2010]
Variants in Mus musculus: some TPIs are found on the paired helical filaments in Tau transgenic mice [Park 2010]
Temperature optimum in Mus musculus: 37 °C (assay at) [Park 2010]
Names used in Mus musculus: TpI [Park 2010]

Protein in Cryptosporidium parvum: Q5CSE7 [Nguyen 2011]
Natural substrates and products in Cryptosporidium parvum: D-glyceraldehyde 3-phosphate <=> dihydroxyacetone phosphate [Nguyen 2011]; dihydroxyacetone phosphate <=> D-glyceraldehyde 3-phosphate [Nguyen 2011]
Crystal structure in Cryptosporidium parvum: using 100 mM Bis-Tris propane pH 7.5, 200 mM sodium sulfate, 20% (w/v) PEG 3350 [Nguyen 2011]
Cloning in Cryptosporidium parvum: expressed in Escherichia coli BL21(DE3)-R3-pRARE2 cells [Nguyen 2011]
Purification in Cryptosporidium parvum: HisTrap column chromatography Superdex 75 and gel filtration [Nguyen 2011]
Names used in Cryptosporidium parvum: TIM [Nguyen 2011]; Triosephosphate isomerase [Nguyen 2011]

Protein in Equus caballus: studied in [Snyder 1975]
Substrates and products in Equus caballus: D-Glyceraldehyde 3-phosphate -> Glycerone phosphate [Snyder 1975]
KM in Equus caballus: 0.42 mM for D-glyceraldehyde 3-phosphate [Snyder 1975]; 0.59 mM for glycerone phosphate [Snyder 1975]
Specific activity in Equus caballus: 3183 µmol/min/mg [Snyder 1975]
Source tissue in Equus caballus: liver [Snyder 1975]
Purification in Equus caballus: 3 isoenzymes [Snyder 1975]

Protein in Bos taurus: studied in [Bonnet 2004]
Substrates and products in Bos taurus: D-glyceraldehyde 3-phosphate -> dihydroxyacetone phosphate [Bonnet 2004]
Activators (+) in Bos taurus: 9-methyl-beta-carbolinium ion (1 mM, stimulates) [Bonnet 2004]
Inhibitors (-) in Bos taurus: 2,9-dimethyl-beta-carbolinium ion [Bonnet 2004]; 2-methyl-beta-carbolinium ion [Bonnet 2004]; ATP [Bonnet 2004]
Source tissue in Bos taurus: brain [Bonnet 2004]

Protein in Drosophila melanogaster: studied in [Gnerer 2006, Seigle 2008]
Variants in Drosophila melanogaster: mutation wasted away is a recessive, hypomorphic mutation that causes progressive motor impairment, vacuolar neuropthology, and severely reduced lifespan. Mutation affects the gene for triosephosphate isomerase. There is no genetic evidence that the mutation leads to misfolded or aberrant protein. Mutation may lead to an accumulation of methylglyoxal and the consequent enhanced production of advanced glycation end products [Gnerer 2006]; M80T (analysis of key aspects of triosephosphate isomerase deficiency glycolytic enzymopathy pathogenesis identified using the TPIsugarkill mutation M80T, a Drosophila model of the human disease deficiency. Mutant protein is expressed, capable of forming a homodimer, and is functional. However, the mutant protein is degraded by the 20S proteasome core leading to loss-of-function pathogenesis) [Seigle 2008]
Subunits in Drosophila melanogaster: dimer (2 * 26500, SDS-PAGE, both wild-type and mutant M80T) [Seigle 2008]
Molecular weight in Drosophila melanogaster: 26500 Da (2 * 26500, SDS-PAGE, both wild-type and mutant M80T) [Seigle 2008]; 53000 Da (gel filtration, both wild-type and mutant M80T) [Seigle 2008]
Application in Drosophila melanogaster: medicine (analysis of key aspects of triosephosphate isomerase deficiency glycolytic enzymopathy pathogenesis identified using the TPIsugarkill mutation M80T, a Drosophila model of the human disease deficiency. Mutant protein is expressed, capable of forming a homodimer, and is functional. However, the mutant protein is degraded by the 20S proteasome core leading to loss-of-function pathogenesis) [Seigle 2008]

Protein in Mycoplasma gallisepticum: tpiA (Q7NAQ4) [Bao 2015]
Function in Mycoplasma gallisepticum: physiological function (enzyme is involved in cytadherence of Mycoplasma gallisepticum) [Bao 2015]
Localisation in Mycoplasma gallisepticum: membrane (exterior surface of membrane) [Bao 2015]
Subunits in Mycoplasma gallisepticum: x * 28000, SDS-PAGE, recombinant protein with His-tag [Bao 2015]
pH optimum in Mycoplasma gallisepticum: 7.6 [Bao 2015]
Temperature optimum in Mycoplasma gallisepticum: 30 °C [Bao 2015]
Cloning in Mycoplasma gallisepticum: expression in Escherichia coli [Bao 2015]

Protein in Lactuca sativa: studied in [Pichersky 1984]
Substrates and products in Lactuca sativa: D-Glyceraldehyde 3-phosphate -> Glycerone phosphate [Pichersky 1984]
Localisation in Lactuca sativa: cytosol [Pichersky 1984]; plastid [Pichersky 1984]
Subunits in Lactuca sativa: dimer (2 * 27000, SDS-PAGE of denatured cytosolic enzyme) [Pichersky 1984]
Molecular weight in Lactuca sativa: 27000 Da (2 * 27000, SDS-PAGE of denatured cytosolic enzyme) [Pichersky 1984]

Protein in Methanobacterium bryantii: tpiA (O74025) [Kohlhoff 1996]
Substrates and products in Methanobacterium bryantii: glycerone phosphate -> D-glyceraldehyde 3-phosphate [Kohlhoff 1996]
Subunits in Methanobacterium bryantii: dimer [Kohlhoff 1996]
Molecular weight in Methanobacterium bryantii: 57000 Da (gel filtration) [Kohlhoff 1996]
Names used in Methanobacterium bryantii: TIM [Kohlhoff 1996]; Triosephosphate isomerase [Kohlhoff 1996]

Protein in Methanococcus maripaludis: studied in [Yu 1994]
Metals and ions in Methanococcus maripaludis: Mg2+ (required) [Yu 1994]
Activators (+) in Methanococcus maripaludis: dithiothreitol (required) [Yu 1994]
Specific activity in Methanococcus maripaludis: 0.044 µmol/min/mg (pH not specified in the publication, 37°C, activity in undialyzed cell extracts) [Yu 1994]
Function in Methanococcus maripaludis: physiological function (the enzyme is involved in glycogen catabolism) [Yu 1994]
Temperature optimum in Methanococcus maripaludis: 37 °C (assay at) [Yu 1994]

Protein in Mycobacterium tuberculosis H37Rv: studied in [Mathur 2006]; tpiA (P9WG43) [Wierenga 2010, Connor 2011]
Substrates and products in Mycobacterium tuberculosis H37Rv: D-glyceraldehyde 3-phosphate -> dihydroxyacetone phosphate [Mathur 2006]; D-glyceraldehyde 3-phosphate <=> dihydroxyacetone phosphate [Wierenga 2010]; dihydroxyacetone phosphate -> D-glyceraldehyde 3-phosphate [Connor 2011]

Protein in Litchi chinensis: studied in [Hoppe 2006]
Source tissue in Litchi chinensis: fruit (fresh fruit without peel and stone) [Hoppe 2006]
Subunits in Litchi chinensis: x * 28000, SDS-PAGE [Hoppe 2006]
Molecular weight in Litchi chinensis: 28000 Da (x * 28000, SDS-PAGE) [Hoppe 2006]
Application in Litchi chinensis: medicine (67% of 39 patients suffering from adverse reactions to lychee show allergic reactions resp. IgE binding of their sera to enzyme protein) [Hoppe 2006]

Protein in Methanococcoides burtonii: tpiA (Q12UK2) [Dhaunta 2013]
Subunits in Methanococcoides burtonii: hexamer (6 * 23000, SDS-PAGE) [Dhaunta 2013]
Molecular weight in Methanococcoides burtonii: 160000 Da (gel filtration) [Dhaunta 2013]
Thermal stability in Methanococcoides burtonii: the enzyme lacks an intricate network of 4 ion pairs in its 4th beta/alpha unit, (beta/alpha)4. Iintroduction of a thermophile-sourced ion pair network in the fourth beta/alpha unit of a psychophile-derived triosephosphate isomerase from Methanococcoides burtonii significantly increases its kinetic thermal stability. The enzyme with the incorporated ion pair network, shows significantly higher apparent Tm values and also displays significantly higher kinetic thermal stability [Dhaunta 2013]
Cloning in Methanococcoides burtonii: expression in Escherichia coli [Dhaunta 2013]

Protein in Thermoplasma acidophilum: tpiA (Q9HLB6) [Park 2015]
pH stability in Thermoplasma acidophilum: enzyme maintains its overall structure with some changes in the secondary structure contents at pH 1-2 [Park 2015]
Thermal stability in Thermoplasma acidophilum: 74.6 °C (half-denaturation temperature) [Park 2015]
Crystal structure in Thermoplasma acidophilum: structures of apo- and glycerol-3-phosphate-bound TPI, to 1.94 and 2.17 A resolution, respectively. The protein adopts the canonical TIM-barrel fold with eight alpha-helices and parallel eight beta-strands [Park 2015]
Names used in Thermoplasma acidophilum: TpiA [Park 2015]

Protein in Apium graveolens: studied in [Pichersky 1984]
Substrates and products in Apium graveolens: D-Glyceraldehyde 3-phosphate -> Glycerone phosphate [Pichersky 1984]
Localisation in Apium graveolens: cytosol [Pichersky 1984]; plastid [Pichersky 1984]

Protein in Canis lupus familiaris: studied in [Kessler 1992, Kuntz 1992]
Substrates and products in Canis lupus familiaris: D-Glyceraldehyde 3-phosphate -> Glycerone phosphate [Kessler 1992, Kuntz 1992]
Inhibitors (-) in Canis lupus familiaris: cyclo(Gly-Pro-Phe-Val-Phe-PSI[CS-NH]Phe) (no inhibition) [Kessler 1992]; cyclo[Trp-Phe-D-Pro-Phe-Phe-Lys(benzyloxycarbonyl)-] (no inhibition) [Kuntz 1992]

Protein in Schizosaccharomyces pombe: studied in [Carza-Ramos 1996]
Substrates and products in Schizosaccharomyces pombe: D-Glyceraldehyde 3-phosphate -> Glycerone phosphate [Carza-Ramos 1996]
Inhibitors (-) in Schizosaccharomyces pombe: methyl methanethiosulfonate [Carza-Ramos 1996]; S-Phenyl-p-toluenethiosulfonate [Carza-Ramos 1996]

Protein in Crocodylus palustris: studied in [Kathiresan 2006]
Source tissue in Crocodylus palustris: cornea (colocalization of triose phosphate isomerase and tau-crystallin in corneal epithelium. High accumulation of both proteins starts in the late embryonic development with maximum expression in a two-week post-hatched animal) [Kathiresan 2006]
Subunits in Crocodylus palustris: x * 27000, SDS-PAGE [Kathiresan 2006]
Molecular weight in Crocodylus palustris: 27000 Da (x * 27000, SDS-PAGE) [Kathiresan 2006]

Protein in Leishmania donovani MHOM/IN/80/Dd8: Q0ZAG6 [Kumar 2011]; studied in [Kumar 2012]
Natural substrates and products in Leishmania donovani MHOM/IN/80/Dd8: D-glyceraldehyde 3-phosphate -> dihydroxyacetone phosphate [Kumar 2012]
Substrates and products in Leishmania donovani MHOM/IN/80/Dd8: D-glyceraldehyde 3-phosphate -> dihydroxyacetone phosphate [Kumar 2011]

Protein in Anaerobium acetethylicum: A0A1D3TX75 [Patil 2017]
Substrates and products in Anaerobium acetethylicum: enzyme is confirmed by total proteome analysis of glycerol-grown cells [Patil 2017]
Function in Anaerobium acetethylicum: metabolism (anaerobic fermentative metabolism of glycerol. Proteome analysis as well as enzyme assays performed in cell-free extracts demonstrate that glycerol is degraded via glyceraldehyde-3-phosphate, which is further metabolized through the lower part of glycolysis leading to formation of mainly ethanol and hydrogen) [Patil 2017]
Application in Anaerobium acetethylicum: biofuel production (proteome analysis as well as enzyme assays performed in cell-free extracts demonstrates that glycerol is degraded via glyceraldehyde-3-phosphate, which is further metabolized through the lower part of glycolysis leading to formation of mainly ethanol and hydrogen. Fermentation of glycerol to ethanol and hydrogen by this bacterium represents a remarkable option to add value to the biodiesel industries by utilization of surplus glycerol) [Patil 2017]

Protein in Priestia megaterium: tpiA (P35144) (strain DSM319) [Schläpfer 1992]
Cloning in Priestia megaterium: expression in Escherichia coli [Schläpfer 1992]
Names used in Priestia megaterium: Triosephosphate isomerase [Schläpfer 1992]

Protein in Klebsiella pneumoniae: tpi2 (Q7X216) (isoform Tpi1; tpi2 (Q7X216): isoform Tpi2) [Zheng 2006]
Variants in Klebsiella pneumoniae: overexpression of isoform Tpi2 in a Tpi1-deficient mutant restores the growth deficiency on minimal medium containing glucose or glycerol [Zheng 2006]; Tpi1-deficient mutant grows weakly on minimal medium containing glucose or glycerol, but grows normally on gluconate. Residual enzymic activity on glucose or glycerol is due to presence of enzyme isoform Tpi2 [Zheng 2006]

Protein in Clostridioides difficile: studied in [Samie 2008]
Application in Clostridioides difficile: analysis (specific polymerase chain reaction protocols used to determine the prevalence of toxigenic Clostridium difficile in Vhembe, South Africa. The study confirms the usefulness of PCR methodologies in the detection of toxigenic Clostridium difficile and suggests that Clostridium difficile is responsible for a small, but underappreciated, proportion of diarrheal cases in the region) [Samie 2008]; medicine (specific polymerase chain reaction protocols used to determine the prevalence of toxigenic Clostridium difficile in Vhembe, South Africa. The study confirms the usefulness of PCR methodologies in the detection of toxigenic Clostridium difficile and suggests that Clostridium difficile is responsible for a small, but underappreciated, proportion of diarrheal cases in the region) [Samie 2008]

Protein in Saccharomyces cerevisiae 288c: TPI1 (P00942) [Aqvist 2017, Kulkarni 2017, Kulkarni 2018]
Substrates and products in Saccharomyces cerevisiae 288c: the substrate is locked in a protein cage with the phosphodianion occluded from interaction with solvent water, and ion-paired to the surface alkyl ammonium side chain of residue K12. The neutral imidazole side chain of H95 interacts with the carbonyl oxygen of dihydroxyacetone phosphate and glyceraldehyde 3-phosphate [Kulkarni 2017]; the effect of bound phosphite dianion on the activation barrier is small, in comparison to the much larger intrinsic phosphodianion and phosphite dianion binding energy utilized to stabilize the transition states for TIM-catalyzed deprotonation of glyceraldehyde-3-phosphate and glyceraldehyde-phosphite dianion complex, respectively [Kulkarni 2018]

Protein in Gracilaria gracilis: studied in [Zhou 1995]
Substrates and products in Gracilaria gracilis: D-Glyceraldehyde 3-phosphate -> Glycerone phosphate [Zhou 1995]

Protein in Lactococcus lactis: ssp. Lactis IL403. Enzyme is present in high excess in wild-type cells. 10% residual activity still support more than 70% of the wild-type glycolytic flux. At at residual triosephosphate isomerase activity of 3%, dihydroxyacetone phosphate level increases four times and coincides with an increase in formate production [Solem 2008]
Variants in Lactococcus lactis: modulation of gene expression around wild-type level by replacing the native promoter with libraries of synthetic promoters. Enzyme is present in high excess in wild-type cells. 10% residual activity still support more than 70% of the wild-type glycolytic flux. At at residual triosephosphate isomerase activity of 3%, dihydroxyacetone phosphate level increases four times and coincides with an increase in formate production [Solem 2008]

Protein in Schistosoma mansoni: studied in [Reis 2008]
Application in Schistosoma mansoni: medicine (evaluation of the ability of naive monocyte-derived dendritic cells to sensitize peripheral blood mononuclear cells to the Schistosoma vaccine candidate MAP4 using a priming in vitro assay. MAP4 is a multiple antigen peptide containing B- and T-cell epitopes derived from the enzyme triose phosphate isomerase. Cytokine production from activated MAP4 priming in vitro cells is predominantly Th1-like, consisting mainly of IFN-gamma. Naive donor dendritic cells, sensitized with MAP4, thus are able to prime and clonally expand MAP4-specific T cells towards a Th1-type response) [Reis 2008]

Protein in Staphylococcus aureus RN4220: studied in [Furuya 2009]
Natural substrates and products in Staphylococcus aureus RN4220: D-Glyceraldehyde 3-phosphate -> Glycerone phosphate [Furuya 2009]

Protein in Trypanosoma cruzi T2: studied in [Alvarez 2010]
Substrates and products in Trypanosoma cruzi T2: D-glyceraldehyde 3-phosphate -> dihydroxyacetone phosphate [Alvarez 2010]

Protein in Saccharolobus solfataricus P2: tpiA (Q97VM8) [Kouril 2013]
Substrates and products in Saccharolobus solfataricus P2: D-Glyceraldehyde 3-phosphate <=> Glycerone phosphate [Kouril 2013]

Protein in Staphylococcus aureus MRSA252: tpiA (Q6GIL6) [Mukherjee 2012]
Natural substrates and products in Staphylococcus aureus MRSA252: dihydroxyacetone phosphate <=> D-glyceraldehyde 3-phosphate [Mukherjee 2012]

References:
[Snyder 1975] Snyder, R.; Lee, E.W. Triosephosphate isomerase from human and horse liver (1975), Methods Enzymol., 41B, 430-434.
[Pichersky 1984] Pichersky, E.; Gottlieb, L.D. Plant triose phosphate isomerase isozymes. Purification, immunological and structural characterization, and partial amino acid sequence (1984), Plant Physiol., 74, 340-347.
[Kessler 1992] Kessler, H.; Matter, H.; Geyer, A.; Diehl, H.J.; Köck, M.; Kurz, G.; Opperdoes, F.R.; Callens, M.; Wierenga, R.K. Selektive Inhibierung der trypanosomalen Triosephosphat-Isomerase durch ein Thiopeptid (1992), Angew. Chem., 104, 343-345.
[Zhou 1995] Zhou, Y.H. Cloning and characterization of the nuclear gene and cDNAs for triosephosphate isomerase of the marine red alga Gracilaria verrucosa (1995), Curr. Genet., 28, 317-323.
[Noble 1993] Noble, M.E.M.; Zeelen, J.P.; Wierenga, R.K. Structures of the "open" and "closed" state of trypanosomal triosephosphate isomerase, as observed in a new crystal form: implications for the reaction mechanism (1993), Proteins Struct. Funct. Genet., 16, 311-326.
[Kuntz 1992] Kuntz, D.A.; Osowski, R.; Schudok, M.; Wierenga, R.K.; Muller, K.; Kessler, H.; Opperdoes, F.R. Inhibition of triosephosphate isomerase from Trypanosoma brucei wirth cyclic hexapeptides (1992), Eur. J. Biochem., 207, 441-447.
[Carza-Ramos 1996] Carza-Ramos, G.; Perez-Montfort, R.; Rojo-Dominguez, A.; de Gomez-Puyou, M.T.; Gomez-Puyou, A. Species-specific inhibition of homologous enzymes by modification of nonconserved amino acids residues. The cysteine residues of triosephosphate isomerase (1996), Eur. J. Biochem., 241, 114-120.
[Kishan 1994] Kishan, K.V.; Zeelen, J.P.; Noble, M.E.; Borchert, T.V.; Wierenga, R.K. Comparison of the structures and the crystal contacts of trypanosomal triosephosphate isomerase in four different crystal forms (1994), Protein Sci., 3, 779-787.
[Thanki 1997] Thanki, N.; Zeelen, J.P.; Mathieu, M.; Jaenicke, R.; Abagyan, R.A.; Wierenga, R.K.; Schliebs, W. Protein Engineering with monomeric triosephosphate isomerase (monoTIM): the modelling and structure verification of a seven-residue loop (1997), Protein Eng., 10, 159-167.
[Hooker 1996] Hooker, C.W.; Brindley, P.J. Cloning and characterization of strain-specific transcripts encoding triosephosphate isomerase, a candidate vaccine antigen from Schistosoma japonicum (1996), Mol. Biochem. Parasitol., 82, 265-269.
[Sun 1999] Sun, W.; Liu, S.; Brindley, P.J.; McManus, D.P. Bacterial expression and characterization of functional recombinant triosephosphate isomerase from Schistosoma japonicum (1999), Protein Expr. Purif., 17, 410-413.
[Bonnet 2004] Bonnet, R.; Pavlovic, S.; Lehmann, J.; Rommelspacher, H. The strong inhibition of triosephosphate isomerase by the natural beta-carbolines may explain their neurotoxic actions (2004), Neuroscience, 127, 443-453.
[Kathiresan 2006] Kathiresan, T.; Krishnan, K.; Krishnakumar, V.; Agrawal, R.; Anand, A.; Muralidhar, D.; Mishra, A.K.; Dhople, V.M.; Aggrawal, R.K.; Sharma, Y. Triose phosphate isomerase, a novel enzyme-crystallin, and tau-crystallin in crocodile cornea. High accumulation of both proteins during late embryonic development (2006), FEBS J., 273, 3370-3380.
[Mathur 2006] Mathur, D.; Malik, G.; Garg, L.C. Biochemical and functional characterization of triosephosphate isomerase from Mycobacterium tuberculosis H37Rv (2006), FEMS Microbiol. Lett., 263, 229-235.
[Hoppe 2006] Hoppe, S.; Steinhart, H.; Paschke, A. Identification of a 28 kDa lychee allergen as a triose-phosphate isomerase (2006), Food Agric. Immunol., 17, 9-19.
[Schläpfer 1992] Schläpfer, B.S.; Zuber, H. Cloning and sequencing of the genes encoding glyceraldehyde-3-phosphate dehydrogenase, phosphoglycerate kinase and triosephosphate isomerase (gap operon) from mesophilic Bacillus megaterium: comparison with corresponding sequences from thermophilic Bacillus stearothermophilus (1992), Gene, 122, 53-62.
[Zheng 2006] Zheng, P.; Sun, J.; van den Heuvel, J.; Zeng, A.P. Discovery and investigation of a new, second triose phosphate isomerase in Klebsiella pneumoniae (2006), J. Biotechnol., 125, 462-473.
[Rathinasabapathi 2006] Rathinasabapathi, B.; Wu, S.; Sundaram, S.; Rivoal, J.; Srivastava, M.; Ma, L.Q. Arsenic resistance in Pteris vittata L.: identification of a cytosolic triosephosphate isomerase based on cDNA expression cloning in Escherichia coli (2006), Plant Mol. Biol., 62, 845-857.
[Gnerer 2006] Gnerer, J.P.; Kreber, R.A.; Ganetzky, B. wasted away, a Drosophila mutation in triosephosphate isomerase, causes paralysis, neurodegeneration, and early death (2006), Proc. Natl. Acad. Sci. USA, 103, 14987-14993.
[Samie 2008] Samie, A.; Obi, C.L.; Franasiak, J.; Archbald-Pannone, L.; Bessong, P.O.; Alcantara-Warren, C.; Guerrant, R.L. PCR detection of Clostridium difficile triose phosphate isomerase (tpi), toxin A (tcdA), toxin B (tcdB), binary toxin (cdtA, cdtB), and tcdC genes in Vhembe District, South Africa (2008), Am. J. Trop. Med. Hyg., 78, 577-585.
[Seigle 2008] Seigle, J.L.; Celotto, A.M.; Palladino, M.J. Degradation of functional triose phosphate isomerase protein underlies sugarkill pathology (2008), Genetics, 179, 855-862.
[Solem 2008] Solem, C.; Koebmann, B.; Jensen, P.R. Control analysis of the role of triosephosphate isomerase in glucose metabolism in Lactococcus lactis (2008), IET Syst. Biol., 2, 64-72.
[Reis 2008] Reis, E.A.; Mauadi Carmo, T.A.; Athanazio, R.; Reis, M.G.; Harn, D.A. Schistosoma mansoni triose phosphate isomerase peptide MAP4 is able to trigger naive donor immune response towards a type-1 cytokine profile (2008), Scand. J. Immunol., 68, 169-176.
[Furuya 2009] Furuya, H.; Ikeda, R. Interaction of triosephosphate isomerase from the cell surface of Staphylococcus aureus and alpha-(1->3)-mannooligosaccharides derived from glucuronoxylomannan of Cryptococcus neoformans (2009), Microbiology, 155, 2707-2713.
[Park 2010] Park, S.A.; Park, H.W.; Kim, N.H.; Kim, Y.H.; Kwak, M.J.; Shin, J.S.; Kim, C.W. Effects of Tau on the activity of triose phosphate isomerase (TPI) in brain cells (2010), Neurochem. Int., 56, 886-892.
[Kumar 2011] Kumar, K.; Bhargava, P.; Roy, U. In Vitro Refolding of Triosephosphate Isomerase from L. donovani (2011), Appl. Biochem. Biotechnol., 164, 1207-1214.
[Wierenga 2010] Wierenga, R.K.; Kapetaniou, E.G.; Venkatesan, R. Triosephosphate isomerase: a highly evolved biocatalyst (2010), Cell. Mol. Life Sci., 67, 3961-3982.
[Alvarez 2010] Alvarez, G.; Aguirre-Lopez, B.; Varela, J.; Cabrera, M.; Merlino, A.; Lopez, G.V.; Lavaggi, M.L.; Porcal, W.; Di Maio, R.; Gonzalez, M.; Cerecetto, H.; Cabrera, N.; Perez-Montfort, R.; de Gomez-Puyou, M.T.; Gomez-Puyou, A. Massive screening yields novel and selective Trypanosoma cruzi triosephosphate isomerase dimer-interface-irreversible inhibitors with anti-trypanosomal activity (2010), Eur. J. Med. Chem., 45, 5767-5772.
[Kouril 2013] Kouril, T.; Esser, D.; Kort J.; Westerhoff, H.V.; Siebers, B.; Snoep, J.L. Intermediate instability at high temperature leads to low pathway efficiency for an in vitro reconstituted system of gluconeogenesis in Sulfolobus solfataricus (2013), FEBS J., 280, 4666-4680.
[Connor 2011] Connor, S.E.; Capodagli, G.C.; Deaton, M.K.; Pegan, S.D. Structural and functional characterization of Mycobacterium tuberculosis triosephosphate isomerase (2011), Acta Crystallogr. Sect. D, 67, 1017-1022.
[Nguyen 2011] Nguyen, T.N.; Abendroth, J.; Leibly, D.J.; Le, K.P.; Guo, W.; Kelley, A.; Stewart, L.; Myler, P.J.; Van Voorhis, W.C. Structure of triosephosphate isomerase from Cryptosporidium parvum (2011), Acta Crystallogr. Sect. F, 67, 1095-1099.
[Mukherjee 2012] Mukherjee, S.; Roychowdhury, A.; Dutta, D.; Das, A.K. Crystal structures of triosephosphate isomerase from methicillin resistant Staphylococcus aureus MRSA252 provide structural insights into novel modes of ligand binding and unique conformations of catalytic loop (2012), Biochimie, 94, 2532-2544.
[Kumar 2012] Kumar, K.; Bhargava, P.; Roy, U. Cloning, overexpression and characterization of Leishmania donovani triosephosphate isomerase (2012), Exp. Parasitol., 130, 430-436.
[Kohlhoff 1996] Kohlhoff, M.; Dahm, A.; Hensel, R. Tetrameric triosephosphate isomerase from hyperthermophilic Archaea (1996), FEBS Lett., 383, 245-250.
[Yu 1994] Yu, J.P.; Ladapo, J.; Whitman, W.B. Pathway of glycogen metabolism in Methanococcus maripaludis (1994), J. Bacteriol., 176, 325-332.
[Dhaunta 2013] Dhaunta, N.; Arora, K.; Chandrayan, S.; Guptasarma, P. Introduction of a thermophile-sourced ion pair network in the fourth beta/alpha unit of a psychophile-derived triosephosphate isomerase from Methanococcoides burtonii significantly increases its kinetic thermal stability (2013), Biochim. Biophys. Acta, 1834, 1023-1033 .
[Aqvist 2017] Aqvist, J. Cold adaptation of triosephosphate isomerase (2017), Biochemistry, 56, 4169-4176 .
[Bao 2015] Bao, S.; Chen, D.; Yu, S.; Chen, H.; Tan, L.; Hu, M.; Qiu, X.; Song, C.; Ding, C. Characterization of triosephosphate isomerase from Mycoplasma gallisepticum (2015), FEMS Microbiol. Lett., 362, fnv140 .
[Kulkarni 2017] Kulkarni, Y.S.; Liao, Q.; Petrovi?, D.; Krueger, D.M.; Strodel, B.; Amyes, T.L.; Richard, J.P.; Kamerlin, S.C.L. Enzyme architecture Modeling the operation of a hydrophobic clamp in catalysis by triosephosphate isomerase (2017), J. Am. Chem. Soc., 139, 10514-10525 .
[Kulkarni 2018] Kulkarni, Y.S.; Liao, Q.; Bylehn, F.; Amyes, T.L.; Richard, J.P.; Kamerlin, S.C.L. Role of ligand-driven conformational changes in enzyme catalysis Modeling the reactivity of the catalytic cage of triosephosphate isomerase (2018), J. Am. Chem. Soc., 140, 3854-3857 .
[Patil 2017] Patil, Y.; Junghare, M.; Müller, N. Fermentation of glycerol by Anaerobium acetethylicum and its potential use in biofuel production (2017), Microb. Biotechnol., 10, 203-217 .
[Park 2015] Park, S.H.; Kim, H.S.; Park, M.S.; Moon, S.; Song, M.K.; Park, H.S.; Hahn, H.; Kim, S.J.; Bae, E.; Kim, H.J.; Han, B.W. Structure and stability of the dimeric triosephosphate isomerase from the thermophilic archaeon Thermoplasma acidophilum (2015), PLoS ONE, 10, e0145331 .